Atp1a2 (MGI:MGI:88106)
Organism: Mus musculus
Type: Gene Ontology causal activity model

Annotated activities:
- Atp1a2 acts causally upstream of or within negative regulation of cytosolic calcium ion concentration (occurs in cardiac muscle cell; occurs in heart) [PMID 10360172]
- Atp1a2 acts causally upstream of or within regulation of striated muscle contraction [PMID 15253893]
- Atp1a2 acts causally upstream of or within visual learning [PMID 17234593]
- Atp1a2 acts causally upstream of or within neurotransmitter uptake [PMID 12805306]
- Atp1a2 acts causally upstream of or within regulation of muscle contraction [PMID 10360172]
- Atp1a2 acts causally upstream of or within negative regulation of striated muscle contraction [PMID 11507009]
- Atp1a2 acts causally upstream of or within regulation of smooth muscle contraction [PMID 14627611]
- Atp1a2 acts causally upstream of or within adult locomotory behavior [PMID 17234593]
- Atp1a2 acts causally upstream of or within regulation of the force of heart contraction [PMID 10360172]
- Atp1a2 acts causally upstream of or within negative regulation of heart contraction [PMID 10360172]
- Atp1a2 acts causally upstream of or within regulation of respiratory gaseous exchange by nervous system process [PMID 12458206]
- Atp1a2 acts causally upstream of or within regulation of vasoconstriction [PMID 14627611]
- Atp1a2 acts causally upstream of or within regulation of blood pressure [PMID 16243970]
- Atp1a2 acts causally upstream of or within locomotion [PMID 12458206]
- Atp1a2 has protein binding; input Slc8a1; occurs in heart [PMID 15485817]
Other statements:
- Atp1a2 (located in sarcolemma (part of heart)) [PMID 15485817]